MNXR110090: R06256

Reaction: D-Urobilinogen (MNXM3249) = urobilinogen (MNXM5986)
Not balanced or not checked.
Compounds:
- D-Urobilinogen (MNXM3249; chebi:4260), C33H42N4O6, charge 0, SMILES C=CC1=C(C)C(CC2=C(C)C(CCC(=O)O)=C(CC3=C(CCC(=O)O)C(C)=C(CC4NC(=O)C(C)=C4CC)N3)N2)NC1=O
- urobilinogen (MNXM5986; chebi:228218), C33H42N4O6, charge -2, SMILES CCC1=C(C)C(CC2=C(C)C(CCC(=O)[O-])=C(CC3=C(CCC(=O)[O-])C(C)=C(CC4NC(=O)C(C)=C4CC)N3)N2)NC1=O

The same reaction in each source database:
- KEGG R06256: D-Urobilinogen + 2 H+ <=> I-Urobilinogen
- ModelSEED rxn04150 (R06256): 2 H+ + D-Urobilinogen = Urobilinogen
